MNXR200583: reaction in the MetaNetX namespace

Reaction: an L-homoseryl-[tRNALys] (MNXM1562918) + H2O (WATER) = L-homoserine (MNXM353) + a tRNALys (MNXM90881)
Not balanced or not checked.
EC numbers: 3.1.1

The same reaction in each source database:
- MetaCyc RXN0-7434: an L-homoseryl-[tRNALys] + H2O => a tRNALys + L-homoserine + H+
